Curated chemical-gene interactions, Comparative Toxicogenomics Database
Organism: Anopheles albimanus

The compound results in decreased expression of mRNA:
- CEC3 (PMID 18412259)

Interactions in context:
- Arachidonic Acid inhibits the reaction [the compound results in decreased expression of CEC3 mRNA] (PMID 18412259)

Compound: Dexamethasone (MeSH D003907)
